MNXR193381: reaction in the MetaNetX namespace

Reaction: (7R,11S,16S)-7-hydroxy-ent-kauran-11,16-epoxy-19-oyl-AMP (MNXM1132437) + diphosphate (MNXM11) = (7R,11S,16S)-7-hydroxy-ent-kauran-11,16-epoxy-19-oate (MNXM1132438) + H(+) (MNXM1) + ATP (MNXM3)
Mass and charge balanced.

The same reaction in each source database:
- MetaCyc RXN-21745: (7R,11S,16S)-7-hydroxy-ent-kauran-11,16-epoxy-19-oate + ATP + H+ => (7R,11S,16S)-7-hydroxy-ent-kauran-11,16-epoxy-19-oyl-AMP + diphosphate
